MNXR118077: cocaine:ethanol transesterase

Reaction: cocaine (MNXM1104184) + ethanol (MNXM1108092) = H(+) (MNXM1) + methanol (MNXM729799) + Cocaethylene (MNXM731393)
Mass and charge balanced.

The same reaction in each source database:
- MetaCyc RXN-13425: cocaine + ethanol = cocaethylene + methanol
- ModelSEED rxn23666 (cocaine:ethanol transesterase; RXN-13425.c): Ethanol + Cocaine = Methanol + Cocaethylene
